Protein: CASP6 (caspase 6)
Species: Homo sapiens
Database: PhosphoSitePlus regulatory sites
Protein type: Apoptosis; EC 3.4.22.59; Protease
UniProt: P55212

Modified sites with a known effect (3):
- S257 phosphorylation: TLVNRKVsQRRVDFC | domain Peptidase_C14 | function: molecular association, regulation; enzymatic activity, inhibited; protein conformation | process: apoptosis, inhibited | other binding: Other (disrupted) | note: prevents binding to VEID-CHO and z-VAD-FMK; S257E mutation inhibits CASP6 self-activation in vitro | PMID 22433863; 22483120
- C264 palmitoylation: SQRRVDFcKDPSAIG | domain Peptidase_C14 | function: molecular association, regulation; enzymatic activity, inhibited; protein conformation | note: Palmitoylation inhibits CASP6 activity by blocking substrate binding site and dimerization. | PMID 27911442
- C277 palmitoylation: IGKKQVPcFASMLTK | domain Peptidase_C14 | function: molecular association, regulation; enzymatic activity, inhibited; protein conformation | note: Palmitoylation inhibits CASP6 activity by blocking substrate binding site and dimerization. | PMID 27911442
